MNXR202402: reaction in the MetaNetX namespace

Reaction: kynurenate (MNXM1113) [side 1] + a dicarboxylate (MNXM735802) [side 2] = kynurenate (MNXM1113) [side 2] + a dicarboxylate (MNXM735802) [side 1]
Mass and charge balanced. Transport between compartments.
Compounds:
- kynurenate (MNXM1113; chebi:58454), C10H6NO3, charge -1, SMILES O=C([O-])C1=NC2=C(C=CC=C2)C(O)=C1
- a dicarboxylate (MNXM735802; chebi:28965), C2O4*, charge -2, SMILES O=C([O-])[*]C(=O)[O-]

The same reaction in each source database:
- Rhea 76087: kynurenate(out) + a dicarboxylate(in) = kynurenate(in) + a dicarboxylate(out)
